Pathway: phosphatidylethanolamine biosynthesis
Organism: Zymomonas mobilis subsp. mobilis (strain ATCC 31821 / ZM4 / CP4)

Class: Phospholipid metabolism

Sub-pathway: phosphatidylethanolamine from CDP-diacylglycerol
Step 2 of 2: Phosphatidylserine decarboxylase proenzyme, gene psd (ZMO1160), UniProt Q9X5E3, EC 4.1.1.65
  a 1,2-diacyl-sn-glycero-3-phospho-L-serine + H(+) = a 1,2-diacyl-sn-glycero-3-phosphoethanolamine + CO2 [RHEA:20828]
  Cofactors: pyruvate
  Location: Cell membrane; Peripheral membrane protein
  Function: Catalyzes the formation of phosphatidylethanolamine (PtdEtn) from phosphatidylserine (PtdSer).
  Evidence for the pathway: by sequence model
